EEF2: pathway-derived functional interactions
Reactome functional interaction network. Organism: Homo sapiens.

EEF2 is acted on by [activation] DNAJC24, EEF2K.
EEF2 is acted on by [catalysis] DPH1, DPH2, DPH3, DPH5, DPH6, DPH7, EEF2KMT.
EEF2 is functionally linked, without direction, to [shared input] EEF1A1, FAU, RPL10, RPL10A, RPL11, RPL12, RPL13, RPL13A, RPL14, RPL15, RPL17, RPL18, RPL18A, RPL19, RPL21, RPL22, RPL23, RPL23A, RPL24, RPL26, RPL27, RPL27A, RPL28, RPL29, RPL3, RPL30, RPL31, RPL32, RPL34, RPL35, RPL35A, RPL36, RPL36A, RPL37, RPL37A, RPL38, RPL39, RPL4, RPL41, RPL5, RPL6, RPL7, RPL7A, RPL8, RPL9, RPLP0, RPLP1, RPLP2, RPS10, RPS11, RPS12, RPS13, RPS14, RPS15, RPS15A, RPS16, RPS17, RPS18, RPS19, RPS2, RPS20, RPS21, RPS23, RPS24, RPS25, RPS26, RPS27, RPS27A, RPS28, RPS29, RPS3, RPS3A, RPS4X, RPS4Y1, RPS5, RPS6, RPS7, RPS8, RPS9, RPSA, UBA52.